A KEGG ortholog group

## Pathways
Two-component system (map02020)

## Functional classification
KEGG pathway modules > Functional set > Environmental information processing > Two-component regulatory system > M00460  MprB-MprA (maintenance of persistent infection) two-component regulatory system
Enzymes > 2. Transferases > 2.7  Transferring phosphorus-containing groups > 2.7.13  Protein-histidine kinases > 2.7.13.3  histidine kinase
Protein kinases > Histidine protein kinases > OmpR family
Two-component system > OmpR family > MprB-MprA

The ortholog described above: two-component system, OmpR family, sensor histidine kinase MprB
KEGG ortholog K07653
Symbol: mprB
EC: 2.7.13.3

## Genes in model organisms
Mycobacterium tuberculosis H37Rv: mprB

## Cross-references
COG:
GO:

## References
Zahrt TC and Deretic V. Mycobacterium tuberculosis signal transduction system required for persistent infections. Proc Natl Acad Sci U S A 98:12706-11 (2001) PMID:11675502 [M.tuberculosis]
